Peripheral membrane protein;Extracellular side
Organism: Homo sapiens
Source: UniProt location, features

Members (18):
- ADA, ANXA1, AOC1, ATP5F1A, C1QBP, CLCA1, CPAMD8, CPS1, CTSB, CTSK, CTSL, FCN1, HMGB1, LPL, LRP1, OTOG, PRTN3, RS1